Dcaf8, Trim63 mouse PMID:31391242
Organism: Mus musculus
Type: Gene Ontology causal activity model
Gene products: Dcaf8, Trim63

Activities:
1. activity of Dcaf8 [PMID 31391242]
   is causally upstream of or within myotube cell development [PMID 31391242]

2. activity of Trim63 [PMID 31391242]
   is causally upstream of or within myotube cell development [PMID 31391242]

3. protein binding, enabled by Dcaf8 [PMID 31391242]

4. protein binding, enabled by Trim63 [PMID 31391242]
Other statements:
- Dcaf8 (part of Cul4-RING E3 ubiquitin ligase complex) [PMID 31391242]
- Trim63 (part of Cul4-RING E3 ubiquitin ligase complex) [PMID 31391242]